Ligand: myricetin
Type: natural product

Targets:
- CYP1A1 [CYP1A1] (inhibitor, inhibition; pKi 6.4; human; PMID 21482471)
- CYP1B1 [CYP1B1] (inhibitor, inhibition; pKi 7.6; human; PMID 21482471)
- DNA topoisomerase II alpha [TOP2A] (inhibitor, inhibition; pIC50 6.4; human)
- Insulin receptor [INSR] (inhibitor, inhibition; pKi 5.6; human; PMID 3164998)